MIR3132 (Homo sapiens): relations recorded in Comparative Toxicogenomics Database

MIR3132 is affected by sodium fluoride [PMID 26339601]; triclosan [PMID 30510588].